GPHN
Organism: Homo sapiens
Identifier: Q9NQX3
Protein name: Gephyrin

Regulation collected from pathway and interaction resources:
- GSK3B (Glycogen synthase kinase-3 beta) inhibits GPHN [REACH, SIGNOR, Sparser, iPTMnet; PMID 22615685, 23408424, 25294987, 25386117, 29379879, 30627085, 31080408]
- CDK5 (Cyclin-dependent kinase 5) acts on GPHN [REACH, RLIMS-P, Sparser, iPTMnet; PMID 22778260, 25093719, 25294987, 31080408, 33878252]
- ARHGEF9 (Rho guanine nucleotide exchange factor 9) activates GPHN [HINT, HPRD, Lit-BM-17, Wang; PMID 10607391, 11727829]
- GABARAP (Gamma-aminobutyric acid receptor-associated protein) activates GPHN [HPRD, SIGNOR; PMID 10900017, 25882190]
- CDK1 (Cyclin-dependent kinase 1) acts on GPHN [RLIMS-P, iPTMnet; PMID 22778260]
- MTOR (Serine/threonine-protein kinase mTOR) acts on GPHN [HPRD, InnateDB, PhosphoPoint, SPIKE; PMID 10325225]
- MYC (Myc proto-oncogene protein) activates GPHN [SPIKE; PMID 17093053]
- AR (Androgen receptor) regulates transcription of GPHN [HTRIdb; PMID 20610535]
- Phosphorylation at Ser270 by GSK3B [REACH, SIGNOR, Sparser; PMID 22615685, 23408424, 25294987, 25386117, 29379879, 30627085, 31080408]
- Binding partners, no direction known: DYNLL1 [HINT, HPRD, IntAct, Lit-BM-17; PMID 12097491, 14760703, 21094642, 33961781, 35271311, 26496610, 27173435]; DYNLL2 [HINT, HPRD; PMID 33961781, 35271311, 12097491]; GLRA1 [CA1, Cui2007, Wang; PMID 14976213]; GLRB [BioGRID, HINT, HPRD; PMID 7546736, 33961781]; GPHN [HINT, HPRD; PMID 11554796, 12967995]; TUBB [Cui2007, Wang]

Intercellular roles and location: intracellular, plasma membrane, transmembrane
SIGNOR pathways: GABAergic synapse 